Pathway: AMP biosynthesis via de novo pathway
Organism: Polynucleobacter asymbioticus (strain DSM 18221 / CIP 109841 / QLW-P1DMWA-1) (Polynucleobacter necessarius subsp. asymbioticus)

Class: Purine metabolism

Sub-pathway: AMP from IMP
Step 1 of 2: Adenylosuccinate synthetase, gene purA (Pnuc_1281), UniProt A4SYD1, EC 6.3.4.4
  IMP + L-aspartate + GTP = N(6)-(1,2-dicarboxyethyl)-AMP + GDP + phosphate + 2 H(+) [RHEA:15753]
  Cofactors: Mg(2+)
  Location: Cytoplasm
  Evidence for the pathway: by sequence model
